Disorders resulting from mutational defects in the SL synthesis pathway for ceramide and GSLs and the nonlysosomal SL degradation pathway
A perilous path: the inborn errors of sphingolipid metabolism. Teresa M. Dunn, et al. J Lipid Res. 2019 Mar;60(3):475-483. PMC6399501, F1

Disorders resulting from mutational defects in the SL synthesis pathway for ceramide and GSLs and the nonlysosomal SL degradation pathway. Sectors correspond to (A) de novo ceramide synthesis, (B) GSL synthesis, and (C) nonlysosomal SL degradation. Oligosaccharide structures are illustrated by colored symbols. The designations, o-Series, a-Series, b-Series and c-Series, refer to specific subgroups of GSLs and gangliosides (, ). Substrate names are presented in gray rounded boxes, genes are presented in green text, and disorders are presented in red boxed arrows. An asterisk identifies a disease predisposition associated with a gene variant. 1 Progressive symmetric erythrokeratoderma. 2 Autosomal recessive congenital ichthyosis.

Possible Homo sapiens genes, matched automatically to the figure's text: SPTLC1, SPTLC2, ORMDL3, KDSR, CERS1, SGPL1, CERS3, ACER3, UGCG, ST3GAL5, B4GALNT1
